Equation: a 1,2-diacyl-sn-glycerol 3-diphosphate + H2O = a 1,2-diacyl-sn-glycero-3-phosphate + phosphate + H(+)
Left side:
- a 1,2-diacyl-sn-glycerol 3-diphosphate [1,2-diacyl-sn-glycerol 3-diphosphate(3−)]: CHEBI:59996; formula C5H5O11P2R2, charge -3; SMILES *C(=O)OC[C@H](COP(=O)([O-])OP(=O)([O-])[O-])OC(*)=O
- H2O [water]: CHEBI:15377; formula H2O, charge 0; SMILES O
Right side:
- a 1,2-diacyl-sn-glycero-3-phosphate [1,2-diacyl-sn-glycerol 3-phosphate(2−)]: CHEBI:58608; formula C5H5O8PR2, charge -2; SMILES [1*]C(=O)OC[C@H](COP(=O)([O-])[O-])OC([2*])=O
- phosphate [hydrogenphosphate]: CHEBI:43474; formula HO4P, charge -2; SMILES O=P([O-])([O-])O
- H(+) [hydron]: CHEBI:15378; formula H, charge 1; SMILES [H+]
Reaction SMILES (left to right): *C(=O)OC[C@H](COP(=O)([O-])OP(=O)([O-])[O-])OC(*)=O.[H]O[H]>>[1*]C(=O)OC[C@H](COP(=O)([O-])[O-])OC([2*])=O.O=P([O-])([O-])O.[H+]
Status: approved, chemically balanced.
General form of 2 reaction(s):
- 1,2-dioctanoyl-sn-glycero-3-diphosphate + H2O = 1,2-dioctanoyl-sn-glycero-3-phosphate + phosphate + H(+) (RHEA:42856)
- 1,2-di-(9Z-octadecenoyl)-sn-glycero-3-diphosphate + H2O = 1,2-di-(9Z-octadecenoyl)-sn-glycero-3-phosphate + phosphate + H(+) (RHEA:62092)

Enzymes curated in Swiss-Prot (17 proteins, 12 organisms):
- Homo sapiens (Human): PLPP1 (O14494; physiological direction left-to-right; by similarity); PLPP4 (Q5VZY2; physiological direction left-to-right; experimental; PMID:17590538); PLPP5 (Q8NEB5; physiological direction left-to-right; experimental; PMID:17590538)
- Mus musculus (Mouse): Plpp4 (Q0VBU9; physiological direction left-to-right; by similarity); Plpp5 (Q3UMZ3; physiological direction left-to-right; by similarity); Plpp1 (Q61469; physiological direction left-to-right; experimental; PMID:10359651)
- Rattus norvegicus (Rat): Plpp1 (O08564; physiological direction left-to-right; experimental; PMID:10359651)
- Saccharomyces cerevisiae (strain ATCC 204508 / S288c) (Baker's yeast): LPP1 (Q04396; physiological direction left-to-right; experimental; PMID:10685032, PMID:9603941); DPP1 (Q05521; physiological direction left-to-right; experimental; PMID:10329682, PMID:8567632, PMID:8940025)
- Cavia porcellus (Guinea pig): PLPP1 (O88956; physiological direction left-to-right; by similarity)
- Escherichia coli (strain K12): pgpB (P0A924)
- Escherichia coli O157:H7: pgpB (P0A925)
- Haemophilus influenzae (strain ATCC 51907 / DSM 11121 / KW20 / Rd): pgpB (P44570)
- Schizosaccharomyces pombe (strain 972 / ATCC 24843) (Fission yeast): dpp1 (Q9UUA6)
- Shigella flexneri: pgpB (P0A926)
- Sus scrofa (Pig): PLPP1 (P60588; physiological direction left-to-right; by similarity)
- Xenopus laevis (African clawed frog): plpp5 (Q6GQ62; physiological direction left-to-right; by similarity)

Literature: PMID:8940025, PMID:9099673, PMID:10685032, PMID:9603941, PMID:8567632, PMID:10359651

Enzyme classification: EC 3.6.1.75, diacylglycerol diphosphate phosphatase
Gene Ontology function: GO:0000810 diacylglycerol diphosphate phosphatase activity
Cross-references: EcoCyc RXN-11277; MetaCyc RXN-11277; KEGG R09644
Rhea entry RHEA:27449.
